SynGO synapse annotation of KCNQ2
Organism: Macaca mulatta
Type: Gene Ontology causal activity model
Rationale: Figure 6G-H: KCNQ2 immunogold labeling in the primate dorsolateral prefrontal cortex showed localization at dendritic spines and dendrites. The omission of the primary antibody or substitution with non-immune serum abolished all reactivity. Based on the known transmembrane topology of this protein, "integral component of ... membrane" term was selected.. Experimental description: Brain tissue from four adult Rhesus macaques (10-22 y.o., female) KCNQ2 antibody: Abcam, Cat # ab22897; RRID:AB_775890

Annotated activities:
1. activity of KCNQ2 [PMID 32197063]
   occurs in: postsynaptic membrane (part of glutamatergic synapse (part of cerebral cortex)) [PMID 32197063]

Gene products: KCNQ2